RC3H1 (Homo sapiens): relations recorded in Comparative Toxicogenomics Database
Pathway Commons computed the links between genes from records about chemicals. Many just mean that two genes share a chemical or a treatment in the cited papers.

RC3H1 has its expression controlled by INS [PMID 28628672].
RC3H1 has its state changed by AQP7 [PMID 11972053, 32406909]; AQP9 [PMID 11972053, 19341753, 32406909]; AS3MT [PMID 28537708, 32406909]; CTSL [PMID 23968587, 32406909]; GSTO1 [PMID 16930657, 32406909]; PNP [PMID 12928150, 19248796, 32406909]; SLCO1B1 [PMID 16479312, 32406909].
RC3H1 is affected by 17beta-estradiol [PMID 19167446]; 3-isobutyl-1-methyl-7H-xanthine [PMID 28628672]; 4,4'-sulfonyldiphenol [PMID 28628672]; FR900359 [PMID 37730182]; Gold [PMID 25523186]; Zinc deficiency [PMID 18593933]; acrylamide [PMID 32763439]; aflatoxin M1 [PMID 30928695]; arsenite(3-) [PMID 32406909]; benzo[a]pyrene diol epoxide I [PMID 26238291]; bisphenol A [PMID 28628672]; caffeine [PMID 35688186]; cisplatin [PMID 27594783]; copper(II) sulfate [PMID 19549813]; coumarin [PMID 35688186]; cyclosporin A [PMID 25562108, 27989131]; dexamethasone [PMID 28628672]; doxorubicin [PMID 29803840]; hydrogen peroxide [PMID 18951874]; indometacin [PMID 28628672]; leflunomide [PMID 28988120]; methotrexate [PMID 24449571]; paracetamol [PMID 21420995]; ribonucleotide; sunitinib [PMID 31533062].
RC3H1 is affected by theophylline [PMID 18951874]; trichostatin A [PMID 24935251]; urethane [PMID 28818685]; valproic acid [PMID 23179753, 25979313, 27188386, 28001369, 29427782].
RC3H1 is in a complex with G3BP1.